MIBiG BGC0000526: macedocin

Organism: Streptococcus macedonicus (NCBI taxon 59310)
Biosynthetic class: ribosomal, RiPP (RiPP type Lanthipeptide)
Locus: DQ835394.1. Evidence linking the locus to the compound: Enzymatic assays; Gene expression correlated with compound production
Annotation: completeness complete, quality questionable.

Compounds
- macedocin: bioactivity: antibacterial

Genes, in cluster order
- ABI30222.1: putative relaxase
- mcdK (ABI30223.1): McdK. predicted role: regulatory
- mcdR (ABI30224.1): McdR. predicted role: regulatory
- tnp (ABI30225.1): putative transposase. predicted role: other
- mcdA (ABI30226.1): McdA. predicted role: biosynthetic, additional; domains L_biotic_A, leader_d
- mcdA_ (ABI30227.1): McdA'. predicted role: biosynthetic, additional; domains L_biotic_A, leader_d
- mcdA1 (ABI30228.1): McdA1. predicted role: biosynthetic, additional; domains L_biotic_A
- mcdM (ABI30229.1): McdM. predicted role: biosynthetic; domains DUF4135, LANC_like
- mcdT (ABI30230.1): McdT. predicted role: transport; domains Peptidase_C39
- mcdF (ABI30231.1): McdF. predicted role: transport
- mcdE (ABI30232.1): McdE
- mcdG (ABI30233.1): McdG
- ABI30234.1: hypothetical protein
- ABI30235.1: hypothetical protein

References: PMID 12450808, PMID 17581139, PMID 20023075